A lipid-related gene of Danio rerio (LIPID MAPS Proteome Database).

Function: Receptor for retinoic acid. Retinoic acid receptors bind as heterodimers to their target response elements in response to their ligands, all-trans or 9-cis retinoic acid, and regulate gene expression in various biological processes. The rar/rxr heterodimers bind to the retinoic acid response elements (RARE) composed of tandem 5'-AGGTCA-3' sites known as DR1-DR5. The high affinity ligand for this rxr is 9-cis retinoic acid (By similarity).
Similarity: Belongs to the nuclear hormone receptor family. NR2 subfamily.
Similarity: Contains 1 nuclear receptor DNA-binding domain.
Subcellular Location: Nucleus.
Subunit: Homodimer. Heterodimer; with a rar molecule. Binds DNA preferentially as a rar/rxr heterodimer.
Tissue Specificity: Uniform expression from the blastula to mid- gastrula stages. At 12 hours post-fertilization (hpf), expressed strongly in the tail and weakly elsewhere. At 24 hpf, weak expression in the forebrain, eyes and pharyngeal endoderm and continued expression in the tail mesoderm. At 48 hpf, anterior expression limited to ventral cells underlying the head, medial expression in the pectoral fin bud mesoderm and continued tail expression. {ECO:0000269 PubMed:16448862, ECO:0000269 PubMed:17195188}.
GO function: 9-cis retinoic acid receptor activity (ISS); sequence-specific DNA binding (IEA); sequence-specific DNA binding transcription factor activity (ISS); steroid hormone receptor activity (IEA); zinc ion binding (IEA)
GO process: positive regulation of transcription from RNA polymerase II promoter (ISS); retinoic acid receptor signaling pathway (IDA)
GO component: nucleus (IEA)
Domains: Nuclear hormone receptor, ligand-binding; Nuclear hormone receptor, ligand-binding, core; Nuclear/hormone receptor activator site AF-1; Retinoid X receptor/HNF4; Steroid hormone receptor; Zinc finger, NHR/GATA-type; Zinc finger, nuclear hormone receptor-type

The entry described above is rxrab, retinoid x receptor, alpha b (Danio rerio).